xylan degradation locus of Flavimarina sp. Hel_I_48 (PUL0705)
============================================================

Experimentally studied polysaccharide utilization locus (dbCAN-PUL).
Substrate: xylan
Direction: degradation
Organism: Flavimarina sp. Hel_I_48
Genome: NZ_JPOL01000002.1, 858730-891783
Loci: P162_RS17810-P162_RS04080 (P162_RS04015-P162_RS04080)
Evidence: fluorophore-assisted carbohydrate electrophoresis (FACE), dinitrosalicylic acid-assay (DNS-assay), HPLC, clone and expression
PMID: 37121608
CAZyme families: CE6|CE1|CE1,GH10,GH43_10|CBM91,GH43_12|CBM91,GH8,GH95,GH97
Paper: Marine Bacteroidetes enzymatically digest xylans from terrestrial plants. 37121608, Environ Microbiol. 2023 Sep;25(9):1713-1727. doi: 10.1111/1462-2920.16390. Epub 2023 Apr 30.

Marine Bacteroidetes that degrade polysaccharides contribute to carbon cycling in the ocean. Organic matter, including glycans from terrestrial plants, might enter the oceans through rivers. Whether marine bacteria degrade structurally related glycans from diverse sources including terrestrial plants and marine algae was previously unknown. We show that the marine bacterium Flavimarina sp. Hel_I_48 encodes two polysaccharide utilization loci (PULs) which degrade xylans from terrestrial plants and marine algae. Biochemical experiments revealed activity and specificity of the encoded xylanases and associated enzymes of these PULs. Proteomics indicated that these genomic regions respond to glucuronoxylans and arabinoxylans. Substrate specificities of key enzymes suggest dedicated metabolic pathways for xylan utilization. Some of the xylanases were active on different xylans with the conserved beta-1,4-linked xylose main chain. Enzyme activity was consistent with growth curves showing Flavimarina sp. Hel_I_48 uses structurally different xylans. The observed abundance of related xylan-degrading enzyme repertoires in genomes of other marine Bacteroidetes indicates similar activities are common in the ocean. The here presented data show that certain marine bacteria are genetically and biochemically variable enough to access parts of structurally diverse xylans from terrestrial plants as well as from marine algal sources.

Genes in order:

P162_RS17810, 1-2769 (-): CAZyme, GH43_10 + CBM91
P162_RS04020, 3313-5274 (-): CAZyme, GH97
P162_RS04025, 5306-7060 (-): CAZyme, GH43_12 + CBM91
P162_RS04030, 7255-9939 (-): CAZyme, CE6 + CE1 + CE1
P162_RS04035, 10006-11304 (-): CAZyme, GH8
P162_RS04040, 11358-13862 (-): CAZyme, GH95
P162_RS04045, 14480-18559 (+): transcription factor, HTH_AraC,HTH_AraC,DBD-SUPERFAMILY + 0035607,DBD-SUPERFAMILY + 0035607
P162_RS04050, 18932-20071 (-): CAZyme, GH10
P162_RS04055, 20269-21957 (-): CAZyme, GH10
P162_RS04060, 21993-23027 (-): DUF5627 domain-containing protein
P162_RS04065, 23070-24812 (-): RagB/SusD family nutrient uptake outer membrane protein
P162_RS04070, 24840-27893 (-): transporter, TC 1.B.14.6.1
P162_RS04075, 27956-29848 (-): RagB/SusD family nutrient uptake outer membrane protein
P162_RS04080, 29860-33054 (-): transporter, TC 1.B.14.6.1